tetradecanoyl-[acp]:NAD+ trans-2-oxidoreductase
KEGG reaction R04966

Equation
Tetradecanoyl-[acp] + NAD+ <=> trans-Tetradec-2-enoyl-[acp] + NADH + H+

Compounds
  NAD+ (C00003, C21H28N7O14P2)
  NADH (C00004, C21H29N7O14P2)
  H+ (C00080, H)
  trans-Tetradec-2-enoyl-[acp] (C05760, C14H25OSR)
  Tetradecanoyl-[acp] (C05761, C14H27OSR)

Substrate-product pairs
  NAD+ / NADH (RC00001)
  trans-Tetradec-2-enoyl-[acp] / Tetradecanoyl-[acp] (RC00052)

Pathways
  Fatty acid biosynthesis (map00061)
  Metabolic pathways (map01100)
  Fatty acid metabolism (map01212)

Modules
  Fatty acid biosynthesis, elongation (M00083)

Enzymes
  enoyl-[acyl-carrier-protein] reductase (NADH) (EC 1.3.1.9)
  (EC 2.3.1.-)

Orthologs
  enoyl-[acyl-carrier protein] reductase I (fabI, K00208): Arabidopsis MOD1; E. coli fabI
  enoyl-[acyl-carrier protein] reductase / trans-2-enoyl-CoA reductase (NAD+) (fabV, ter, K00209)
  enoyl-[acyl-carrier protein] reductase II (fabK, K02371)
  fatty acid synthase, bacteria type (fas, K11533)
